NR1H3: innate immunity interactions
Curated in InnateDB. Organism: Homo sapiens.

CEP350 physically associates with NR1H3 (physical association). pull down, PMID 15615782